Organism: Homo sapiens
Assembly: Heterododecamer

Components:
ATP (CHEBI:15422), 6 copies
KATNA1 (Katanin p60 ATPase-containing subunit A1, UniProt O75449), 6 copies
KATNBL1 (KATNB1-like protein 1, UniProt Q9H079), 6 copies

hu.MAP: huMAP3_09573.1, huMAP3_04019.1
Evidence: physical interaction evidence used in manual assertion (ECO:0000353); intact:EBI-16422135
References: PMID 28436967, PMID 28783150, PMID 29752405

Complex: Katanin complex, KATNA1-KATNBL1 variant
Complex Portal accession: CPX-6366

Uses the energy of ATP hydrolysis to sever microtubules enabling reorganisation during mitosis, meiosis, and development. Localizes to spindle poles during mitosis and plays an important role in spindle organization.

Properties: Initially forrms a heterodimer with a poor propensity for oligomerization due to existing in a self-inhibited AAA ATPase conformation. Heterodimerization creates a binding site for ASPM (Q8IZT6) or patronin/CAMSAP (Q5T5Y3/Q08AD1/Q9P1Y5) which results in recruitment to the microtubule. Katanin heterodimers diffuse along microtubule lattices, bind ATP, and begin to assemble into right-handed open rings. Initially, the open right-handed spiral of ATP-bound protomers appear to thread the beta-tubulin C-terminal domain into its pore through the approximately 40A gap in the ring. On hydrolysis of the ATP bound to three adjacent protomers and release of nucleotide from one protomer, the right-handed spiral is suggested to close into a flat ring encircling the beta-tubulin tail. Hydrolysis of the ATPs associated with the remaining three protomers may then result in the flat hexameric ring transitioning to a left-handed spiral conformation with five ADP protomers and one nucleotide-free protomer. This may induce the removal of an alpha-beta-tubulin dimer from the microtubule lattice. The hexamers then appear to rapidly disassemble and are probably not processive enzymes.

Gene Ontology: cytoplasmic microtubule organization (GO:0031122); microtubule-severing ATPase activity (GO:0008568); katanin complex (GO:0008352); microtubule cytoskeleton (GO:0015630)